1,6-anhydro-N-acetylmuramate degradation in Escherichia coli (strain UTI89 / UPEC)

Class: Amino-sugar metabolism

Member: Anhydro-N-acetylmuramic acid kinase, gene anmK (UTI89_C1831), UniProt Q1RBF5, EC 2.7.1.170
  1,6-anhydro-N-acetyl-beta-muramate + ATP + H2O = N-acetyl-D-muramate 6-phosphate + ADP + H(+) [RHEA:24952]
  Function: Catalyzes the specific phosphorylation of 1,6-anhydro-N-acetylmuramic acid (anhMurNAc) with the simultaneous cleavage of the 1,6-anhydro ring, generating MurNAc-6-P. Is required for the utilization of anhMurNAc either imported from the medium or derived from its own cell wall murein, and thus plays a role in cell wall recycling.
  Evidence for the pathway: by sequence model
Member: N-acetylmuramic acid 6-phosphate etherase, gene murQ (UTI89_C2760), UniProt Q1R8U4, EC 4.2.1.126
  N-acetyl-D-muramate 6-phosphate + H2O = N-acetyl-D-glucosamine 6-phosphate + (R)-lactate [RHEA:26410]
  Function: Specifically catalyzes the cleavage of the D-lactyl ether substituent of MurNAc 6-phosphate, producing GlcNAc 6-phosphate and D-lactate. Together with AnmK, is also required for the utilization of anhydro-N-acetylmuramic acid (anhMurNAc) either imported from the medium or derived from its own cell wall murein, and thus plays a role in cell wall recycling.
  Evidence for the pathway: by sequence model
